A glycan

Properties
* Mass: 915.8 (Cer)
* Composition: (Gal)2 (Glc)1 (GlcNAc)1 (LFuc)1 (S)1 (Cer)1

Classification
* Blood groups and carbohydrate antigens [br08110.html] > Lewis blood group
* Glycan epitopes [br08111.html]

This glycan is 3'-Sulfated Lewis a pentaosyl ceramide.
KEGG glycan G10313
Also called: (Gal)2 (Glc)1 (GlcNAc)1 (LFuc)1 (S)1 (Cer)1

Cross-references
* CCSD
* GlyTouCan: G75868QZ
* JCGGDB: JCGG-STR015284

References
* Ii T et al. Negative-ion fast atom bombardment and electrospray ionization tandem mass  spectrometry for characterization of sulfated and sialyl Lewis-type  glycosphingolipids. Glycoconj J 13:273-83 (1996) PMID:8737252
